MIR223 (Homo sapiens): relations recorded in Comparative Toxicogenomics Database
Pathway Commons computed the links between genes from records about chemicals. Many just mean that two genes share a chemical or a treatment in the cited papers.

MIR223 has its expression controlled by CEBPA.
MIR223 has its state changed by ALDH1A1 [PMID 16325577, 27793605]; ALDH1A2 [PMID 10862743, 12547725, 16166285, 16325577, 16368932, 16818722 and 4 more]; ALDH1A3 [PMID 16207763, 16325577, 16836633, 17473173, 17526768, 18831967 and 1 more]; CYP26A1 [PMID 16325577, 18059332]; CYP26B1 [PMID 16325577, 29379198]; HCAR2 [PMID 16325577, 16386710]; HCAR3 [PMID 16325577, 16386710]; HMOX1 [PMID 16325577, 21660147]; PPARG [PMID 16325577]; PTGDS [PMID 16325577, 16386710]; PTGS1 [PMID 16325577, 16386710]; RDH10 [PMID 16325577, 16982809]; SDR16C5 [PMID 16325577, 27793605].
MIR223 is affected by 5-chloro-7-iodoquinolin-8-ol [PMID 22415087]; Arsenic Trioxide [PMID 22967415]; acrolein [PMID 24812010]; all-trans-retinoic acid [PMID 16325577, 18941112, 22967415, 23284745]; benzo[a]pyrene [PMID 27901495]; curcumin [PMID 29723631]; decabromodiphenyl ether [PMID 34166751]; hydroquinone [PMID 35698848]; icariin [PMID 35532261]; methamidophos [PMID 30602960]; methotrexate [PMID 24449571]; rotenone [PMID 30927257]; zinc dichloride [PMID 22415087].
MIR223 is in a complex with CEBPA; NFIA.